D-alanine degradation in Stenotrophomonas maltophilia (strain K279a)

Class: Amino-acid degradation

Sub-pathway: NH(3) and pyruvate from D-alanine
Step 1 of 1: D-amino acid dehydrogenase, gene dadA (Smlt0567), UniProt B2FLQ1, EC 1.4.99.-
  a D-alpha-amino acid + A + H2O = a 2-oxocarboxylate + AH2 + NH4(+) [RHEA:18125]
  Cofactors: FAD
  Function: Oxidative deamination of D-amino acids.
